Left side:
- queuine (outside): CHEBI:17433; formula C12H15N5O3, charge 0; SMILES Nc1nc2[nH]cc(CN[C@H]3C=C[C@H](O)[C@@H]3O)c2c(=O)[nH]1
Right side:
- queuine (inside): CHEBI:17433; formula C12H15N5O3, charge 0; SMILES Nc1nc2[nH]cc(CN[C@H]3C=C[C@H](O)[C@@H]3O)c2c(=O)[nH]1
Reaction SMILES (left to right): NC1=NC2=C(C(=O)N1)C(CN[C@H]1C=C[C@H](O)[C@@H]1O)=CN2>>NC1=NC2=C(C(=O)N1)C(CN[C@H]1C=C[C@H](O)[C@@H]1O)=CN2
Status: approved, transport across a membrane, chemically balanced.

Enzymes curated in Swiss-Prot (3 proteins, 3 organisms):
- Homo sapiens (Human): SLC35F2, Queuine/queuosine transporter SLC35F2 (Q8IXU6; experimental; PMID:40526720)
- Mus musculus (Mouse): Slc35f2, Queuine/queuosine transporter SLC35F2 (Q7TML3; by similarity)
- Xenopus tropicalis (Western clawed frog) (Silurana tropicalis): slc35f2, Queuine/queuosine transporter SLC35F2 (Q0V9U2; by similarity)

Literature: PMID:40526720

These participants make up RHEA:85679: queuine(out) = queuine(in)
Gene Ontology function: GO:0160283 queuine transmembrane transporter activity
Comment: The transport mechanism is unknown.
